A biochemical reaction

## Equation
Secondary alcohol + Oxygen <=> Ketone + Hydrogen peroxide

## Compounds
* Oxygen (C00007, O2)
* Hydrogen peroxide (C00027, H2O2)
* Ketone (C01450, COR2)
* Secondary alcohol (C01612, CH2OR2)

## Substrate-product pairs
* Ketone / Secondary alcohol (RC00955)
* Oxygen / Hydrogen peroxide (RC02755)

This reaction is secondary-alcohol:oxygen oxidoreductase.
KEGG reaction R02277

## Enzymes
* secondary-alcohol oxidase (EC 1.1.3.18)

## Comment
* polyvinyl alcohol oxidase

## Cross-references
* RHEA: 23183
